Rif5 intermediate 2 (cpd46964) in ModelSEED biochemistry

formula C35H45NO13, charge 0, mass 687.739; SMILES C/C1=C/C=C/[C@H](C)[C@H](O)[C@@H](C)[C@@H](O)[C@@H](C)[C@H](O)[C@H](C)[C@@H](O)[C@@H](CO)C(O)O[C@@]2(C)Oc3c(C)c(O)c4c(c3C2=O)C(=O)C=C(NC1=O)C4=O; InChIKey DESDUQDVJMSWNX-IQYOUJIFSA-N

MetaCyc CPD-21868

Formed in:
- O2 + 3 H+ + 2 Reduced-ferredoxins + Rif5 intermediate 1 <=> H2O + 2 Oxidized-ferredoxins + Rif5 intermediate 2 (rxn59781)
Consumed in:
- O2 + 2 H+ + 2 Reduced-ferredoxins + Rif5 intermediate 2 <=> H2O + 2 Oxidized-ferredoxins + Rif5 intermediate 3 (rxn60544)